RHEA:79699: diphosphoinositol-polyphosphate diphosphatase

Enzyme classification: EC 3.6.1.52, diphosphoinositol-polyphosphate diphosphatase
Equation: 1,5-bis(diphospho)-1D-myo-inositol 2,3,4,6-tetrakisphosphate + H2O = 1-diphospho-1D-myo-inositol 2,3,4,5,6-pentakisphosphate + phosphate + 2 H(+)
Left side:
- 1,5-bis(diphospho)-1D-myo-inositol 2,3,4,6-tetrakisphosphate [1,5-bis(diphospho)-1D-myo-inositol 2,3,4,6-tetrakisphosphate(13−)]: CHEBI:77983; formula C6H7O30P8, charge -13; SMILES O=P([O-])([O-])O[C@@H]1[C@@H](OP(=O)([O-])[O-])[C@H](OP(=O)([O-])OP(=O)([O-])[O-])[C@@H](OP(=O)([O-])[O-])[C@H](OP(=O)([O-])OP(=O)([O-])O)[C@@H]1OP(=O)([O-])[O-]
- H2O [water]: CHEBI:15377; formula H2O, charge 0; SMILES O
Right side:
- 1-diphospho-1D-myo-inositol 2,3,4,5,6-pentakisphosphate [1-diphospho-1D-myo-inositol 2,3,4,5,6-pentakisphosphate(13−)]: CHEBI:74946; formula C6H6O27P7, charge -13; SMILES O=P([O-])([O-])O[C@@H]1[C@@H](OP(=O)([O-])[O-])[C@@H](OP(=O)([O-])[O-])[C@@H](OP(=O)([O-])OP(=O)([O-])[O-])[C@H](OP(=O)([O-])[O-])[C@H]1OP(=O)([O-])[O-]
- phosphate [hydrogenphosphate]: CHEBI:43474; formula HO4P, charge -2; SMILES O=P([O-])([O-])O
- 2 x H(+) [hydron]: CHEBI:15378; formula H, charge 1; SMILES [H+]
Reaction SMILES (left to right): O=P([O-])([O-])O[C@@H]1[C@@H](OP(=O)([O-])[O-])[C@H](OP(=O)([O-])OP(=O)([O-])[O-])[C@@H](OP(=O)([O-])[O-])[C@H](OP(=O)([O-])OP(=O)([O-])O)[C@@H]1OP(=O)([O-])[O-].[H]O[H]>>O=P([O-])([O-])O[C@@H]1[C@@H](OP(=O)([O-])[O-])[C@@H](OP(=O)([O-])[O-])[C@@H](OP(=O)([O-])OP(=O)([O-])[O-])[C@H](OP(=O)([O-])[O-])[C@H]1OP(=O)([O-])[O-].O=P([O-])([O-])O.[H+].[H+]
Status: approved, chemically balanced.
Cross-references: MetaCyc RXN-10975; Reactome R-HSA-2023973.3

Enzymes curated in Swiss-Prot (9 proteins, 4 organisms):
- Arabidopsis thaliana (Mouse-ear cress): DSP3, Inositol diphosphatase DSP3 (Q681Z2; physiological direction left-to-right; experimental; PMID:35640071); DSP2, Inositol diphosphatase DSP2 (Q84MD6; physiological direction left-to-right; experimental; PMID:35640071); DSP4, Inositol diphosphatase DSP4 (Q940L5; physiological direction left-to-right; experimental; PMID:35640071); DSP5, Inositol diphosphatase DSP5 (Q9FFD7; physiological direction left-to-right; experimental; PMID:35640071); DSP1, Inositol diphosphatase DSP1 (Q9ZVN4; physiological direction left-to-right; experimental; PMID:35468885, PMID:35640071)
- Saccharomyces cerevisiae (strain ATCC 204508 / S288c) (Baker's yeast): SIW14, Inositol diphosphatase SIW14 (P53965; physiological direction left-to-right; experimental; PMID:35640071)
- Schizosaccharomyces pombe (strain 972 / ATCC 24843) (Fission yeast): siw14, Inositol diphosphatase siw14 (Q9UUF3; physiological direction left-to-right; experimental; PMID:37772819)
- Oryza sativa subsp. japonica (Rice): DSP2, Inositol diphosphatase DSP2 (Q0DX67; physiological direction left-to-right; by similarity); DSP1, Inositol diphosphatase DSP1 (Q6K461; physiological direction left-to-right; by similarity)

Literature: PMID:35468885, PMID:35640071, PMID:37772819
